Pathway: farnesyl diphosphate biosynthesis
Organism: Virgaria nigra (Botrytis nigra)

Class: Isoprenoid biosynthesis

Sub-pathway: farnesyl diphosphate from geranyl diphosphate and isopentenyl diphosphate
Step 1 of 1: Geranylgeranyl pyrophosphate synthase vniC, UniProt P9WEF2, EC 2.5.1.-, 2.5.1.1, 2.5.1.29, 2.5.1.10
  isopentenyl diphosphate + dimethylallyl diphosphate = (2E)-geranyl diphosphate + diphosphate [RHEA:22408]
  isopentenyl diphosphate + (2E)-geranyl diphosphate = (2E,6E)-farnesyl diphosphate + diphosphate [RHEA:19361]
  isopentenyl diphosphate + (2E,6E)-farnesyl diphosphate = (2E,6E,10E)-geranylgeranyl diphosphate + diphosphate [RHEA:17653]
  Cofactors: Mg(2+)
  Location: Cytoplasm
  Function: Geranylgeranyl pyrophosphate synthase; part of the gene cluster that mediates the biosynthesis of the stereochemically complex, oxidized diterpene (-)-vinigrol (PubMed:39489701). An additional copy of GGPPS in the cluster, such as vniC, provides more GGPP precursors for the cyclization by the diterpene cyclase vniA; thus, vniC can increase the yield of vniA products, but it is not essential for vniA function (PubMed:39489701). The biosynthesis of (-)-vinigrol requires only two enzymes, the diterpene cyclase vniA that cyclizes geranylgeranyl diphosphate to generate an unusual vinigrol-type diterpene skeleton, and the cytochrome P450 monooxygensase vniB which then catalyzes two successive hydroxylation steps at C4 and C16 to complete the synthesis of (-)-vinigrol (PubMed:39489701).
  Evidence for the pathway: by similarity
